microRNA: mmu-miR-532-5p
Species: Mus musculus
Database: miRTarBase
Content: experimentally tested microRNA to target interactions; genes are those of the organism named

Weak evidence from HITS-CLIP, PMID 19536157 (1):
- Pde1a (phosphodiesterase 1A, calmodulin-dependent)

Weak evidence from HITS-CLIP, PMID 21258322 (18):
B4galnt2, Ccdc127, Dqx1, Exoc8, Gtpbp3, Kalrn, Ly6e, Mbd4, Pdzd8, Pfas, Prrg3, Ripor2, Rnd1, Sf3a1, Supt7l, Trub1, Zbtb8b, Zfp446

Weak evidence from HITS-CLIP, PMID 23142080 (2):
Hinfp, Mfsd6

Weak evidence from HITS-CLIP, PMID 23597149 (2):
- Col8a1 (collagen, type VIII, alpha 1)
- Psd3 (pleckstrin and Sec7 domain containing 3)

Weak evidence from HITS-CLIP, PMID 25083871 (5):
Fgl2, Trps1, Gabpb2, Dnmt3a, Dnase2a
